Reaction: beta-D-mannose (MNXM731842) + N(4)-(alpha-D-Man-(1->2)-alpha-D-Man-(1->3)-[alpha-D-Man-(1->3)-[alpha-D-Man-(1->6)]-alpha-D-Man-(1->6)]-beta-D-Man-(1->4)-beta-D-GlcNAc-(1->4)-beta-D-GlcNAc)-L-Asn residue (MNXM742298) = N(4)-(alpha-D-Man-(1->2)-alpha-D-Man-(1->2)-alpha-D-Man-(1->3)-[alpha-D-Man-(1->3)-[alpha-D-Man-(1->6)]-alpha-D-Man-(1->6)]-beta-D-Man-(1->4)-beta-D-GlcNAc-(1->4)-beta-D-GlcNAc)-L-Asn residue (MNXM742297) + H2O (WATER)
Mass and charge balanced.
Compounds:
- beta-D-mannose (MNXM731842; chebi:28563), C6H12O6, charge 0, SMILES OC[C@H]1O[C@@H](O)[C@@H](O)[C@@H](O)[C@@H]1O
- N(4)-(alpha-D-Man-(1->2)-alpha-D-Man-(1->3)-[alpha-D-Man-(1->3)-[alpha-D-Man-(1->6)]-alpha-D-Man-(1->6)]-beta-D-Man-(1->4)-beta-D-GlcNAc-(1->4)-beta-D-GlcNAc)-L-Asn residue (MNXM742298; chebi:139500), C56H92N4O42*2, charge 0, SMILES [*]N[C@@H](CC(=O)N[C@@H]1O[C@H](CO)[C@@H](O[C@@H]2O[C@H](CO)[C@@H](O[C@@H]3O[C@H](CO[C@H]4O[C@H](CO[C@H]5O[C@H](CO)[C@@H](O)[C@H](O)[C@@H]5O)[C@@H](O)[C@H](O[C@H]5O[C@H](CO)[C@@H](O)[C@H](O)[C@@H]5O)[C@@H]4O)[C@@H](O)[C@H](O[C@H]4O[C@H](CO)[C@@H](O)[C@H](O)[C@@H]4O[C@H]4O[C@H](CO)[C@@H](O)[C@H](O)[C@@H]4O)[C@@H]3O)[C@H](O)[C@H]2NC(C)=O)[C@H](O)[C@H]1NC(C)=O)C([*])=O
- N(4)-(alpha-D-Man-(1->2)-alpha-D-Man-(1->2)-alpha-D-Man-(1->3)-[alpha-D-Man-(1->3)-[alpha-D-Man-(1->6)]-alpha-D-Man-(1->6)]-beta-D-Man-(1->4)-beta-D-GlcNAc-(1->4)-beta-D-GlcNAc)-L-Asn residue (MNXM742297; chebi:139499), C62H102N4O47*2, charge 0, SMILES [*]N[C@@H](CC(=O)N[C@@H]1O[C@H](CO)[C@@H](O[C@@H]2O[C@H](CO)[C@@H](O[C@@H]3O[C@H](CO[C@H]4O[C@H](CO[C@H]5O[C@H](CO)[C@@H](O)[C@H](O)[C@@H]5O)[C@@H](O)[C@H](O[C@H]5O[C@H](CO)[C@@H](O)[C@H](O)[C@@H]5O)[C@@H]4O)[C@@H](O)[C@H](O[C@H]4O[C@H](CO)[C@@H](O)[C@H](O)[C@@H]4O[C@H]4O[C@H](CO)[C@@H](O)[C@H](O)[C@@H]4O[C@H]4O[C@H](CO)[C@@H](O)[C@H](O)[C@@H]4O)[C@@H]3O)[C@H](O)[C@H]2NC(C)=O)[C@H](O)[C@H]1NC(C)=O)C([*])=O
- H2O (WATER; mnx:WATER), H2O, charge 0, SMILES [H]O[H]

The same reaction in each source database:
- MetaCyc: Man7(GlcNAc)2-[protein] (isomer 7A1,2,3B3) + H2O => Man6(GlcNAc)2-[protein] (isomer 6A1,2,3) + beta-D-mannopyranose
- ModelSEED: H2O + Man7GlcNAc2-protein-A123B3 = beta-D-Mannose + Man6GlcNAc2-protein-A123

Names: mannosyl-oligosaccharide 1,2-alpha-mannosidase
EC numbers: 3.2.1.113 (mannosyl-oligosaccharide 1,2-alpha-mannosidase)
Source identifiers: MetaCyc RXN-18917, ModelSEED rxn46428
MetaNetX MNXR186871
